Protein complexes predicted from mass spectrometry experiments, hu.MAP 3.0, confidence level 5 of 6 (1 is the highest)
Organism: Homo sapiens

Complex 10956.1: ABCA8, CST4, CST1, CRH, CST2, P0DTE8, CA6, CST5, PLEKHG6, AKNAD1, C10orf53, RNF141, CRYGN, BPIFA2
Complex 10957.1: C1orf226, AHCYL1, NOS1AP, PIP4K2A, PIP4K2B, TCOF1, GRM3, MEX3C, MEX3B, PLCD3, PIP4K2C, PNISR, RTF1, DCUN1D1, DIP2C
Complex 10958.1: CCN2, EP300, MATCAP1, CREBBP, CITED1, BDH2, EGLN1
Complex 10959.1: WWP2, NUDT21, CPSF6, TMEM255A, RC3H1, OTUD7B, LDLRAD3, FAM168A, USP6NL, WBP2, WWP1, TMEM51
Complex 10960.1: BICDL2, SYNM, NEFL, NEFM, VIM, KRT7, NEFH, IDE, DES, NES, INA, SYNC
Complex 10961.1: TMEM67, PGAP6, ATP1B4
Complex 10962.1: SSR1, LRRC41, ITLN1, NACC1
Complex 10963.1: LAT, ATP9B, TSPAN8, MGAT2, SLC25A52, ZDHHC20, SNX19, NSUN5, SLC30A3, ZDHHC3
Complex 10964.1: FNTA, FNTB, NAP1L1, DGKZ, PTP4A1, NAP1L4
Complex 10965.1: MON1B, CASTOR1, KIF16B, PLAAT4
Complex 10966.1: ARL4A, ALDH7A1, ARL4D, RAD23A
Complex 10967.1: OXCT1, OXCT2, ICAM5
Complex 10968.1: TNFRSF6B, ASTL, PRSS48, JMJD8, CDHR5, A4GNT
Complex 10969.1: TFAM, KCTD2, ZNF672, PDZK1, CDC42BPA, ZNF57, SH2D5, KCTD17, FAM89A, REPIN1, NLRP1, THAP9, TMEM45A, KCTD5, POLK, ZMYND8
Complex 10970.1: LOXL3, SP2, IGFL3
Complex 10971.1: ABCA8, CST4, CST1, CRH, CST2, P0DTE8, CA6, CST5, PLEKHG6, AKNAD1, C10orf53, ZNF491, MUC7, RNF141, CRYGN, BPIFA2, B3GNT5, CRNN
Complex 10972.1: NT5E, RHOG, ADIPOR1
Complex 10973.1: CALB1, PAFAH1B1, PAFAH1B2, PDE4B, PAFAH1B3, DIXDC1, GRIPAP1, CCSER1, NDEL1, CCSER2, DISC1, NDE1
Complex 10974.1: APBB1, CES2, APBB3, APP, APLP1, APLP2, SYDE2, SYDE1, TAS1R2, APBB2, QTRT1, RHOBTB2
Complex 10975.1: RGPD3, VAV2, SHC2, ECHDC3
Complex 10976.1: NEMF, EIF5B, PRRC2A, G3BP1, CAPRIN1, USP10, GIGYF2, KIAA0408, TMA16, LSG1, AVEN, G3BP2
Complex 10977.1: WNT4, WNT7B, PASK
Complex 10978.1: TGFA, SPPL2A, KIR2DL4
Complex 10979.1: C2CD2L, MST1R, TMTC2, PCDHB16, PCDHB8, PCDHB10, PCDHB9, PCDHB7, PCDHB6, PCDHB5, PCDHB4, PCDHB3, PCDHB13, PCDHB12, PCDHB11
Complex 10980.1: LGALS9, LGALS8, PODXL, ABCC4, ITGB1, ITGA5, CD63, LGALS1, CSF3, ITGA2, LGALS3, CD58, ENPP1, PTPRG, ATP2B4, ITGA3, SLC26A2, ITGA8, ITGA1, PTPRJ, ALCAM, NECTIN1, PTPRK, SYPL1, LGALS9B, CD276, CSPG4, ATG9A, KIAA0319L, SLC15A4, NATD1, TRPM4, MEGF9, KIAA1549, SLC17A5, PTGFRN, MRC2, SLC12A6, LNPEP, HEG1, SLC12A4, SLC12A7, SLC4A7, ENPP4
Complex 10981.1: GADD45G, PTMA, PPIL3, MAP3K4
Complex 10982.1: USP2, LYPLA2, NPSR1, CAPN12, IL38, OTUB2
Complex 10983.1: MAP1B, MAP1A, NOXO1, CAPN10
Complex 10984.1: PLOD3, COL2A1, COL4A1, COL5A2, COL4A2, MMP9, COL5A1, COL8A2, COL4A5, COL18A1, PLOD1, COL14A1, COL4A6, COL9A3, COL9A2, COL13A1, COLGALT2, COLGALT1, RITA1, COL12A1, C1QTNF6
Complex 10985.1: BRINP1, IQSEC2, IQSEC1
Complex 10986.1: TNF, TNFRSF1A, TRADD, SLC39A1, DOLK
Complex 10987.1: NAA10, IRF5, NAA16, ALPK2, NAA11, NAA15, NAA50, HYPK
Complex 10988.1: AQP12B, RNF214, RBSN, EHD4, EHD1
Complex 10989.1: TXNL1, USP14, PSMC1, NCOA4
Complex 10990.1: WARS1, GALNT1, SLC18B1, TMPRSS11B, GALNT13, LMAN2L, ADGRE2
Complex 10991.1: FER, ARC, RIN2
Complex 10992.1: PTGIR, SLC6A8, ANO5, MARCHF4
Complex 10993.1: CREG1, ZBED1, DHRSX, ZNF576, ZBTB40
Complex 10994.1: ACACA, THRSP, MID1IP1
Complex 10995.1: NHERF1, UBE2T, CDV3, TLN1
